Data on one enzyme class from the literature (BRENDA) (part 8 of 16)

KM (continued):
- 0.0036 mM for ferrocytochrome c (enzyme from swayback-diseased liver, low-affinity Km); Ovis aries [Alleyne 1999]
- 0.0037 mM for ferrocytochrome c; Bacillus sp. PS3 [Fee 1986]
- 0.0037 mM for ferrocytochrome c (Candida krusei cytochrome c); Thermus thermophilus [Fee 1986]
- 0.0037 mM for ferrocytochrome c (Candida krusei cytochrome c, in the presence of cardiolipin); Nitrosomonas europaea [Yamazaki 1985]
- 0.0038 mM for ferrocytochrome c (horse cytochrome c, in the presence of cardiolipin); Nitrosomonas europaea [Yamazaki 1985]
- 0.004 mM for ferrocytochrome c (biphasic kinetic with 2 different Km values); Nitrobacter winogradskyi [Ludwig 1987]
- 0.004 mM for ferrocytochrome c (horse cytochrome c, in dodecylmaltoside); Paracoccus denitrificans [Ludwig 1987]
- 0.0042 mM for ferrocytochrome c (biphasic kinetic, low-affinity phase Km); Triticum aestivum [Peiffer 1990]
- 0.0043 mM for ferrocytochrome c552; Bacillus sp. PS3 [Fee 1986]
- 0.0045 mM for ferrocytochrome c (yeast cytochrome c); Bacillus subtilis [De Vrij 1987]
- 0.0047 mM for ferrocytochrome c (enzyme from swayback-diseased brain, low-affinity Km); Ovis aries [Alleyne 1999]
- 0.0047 mM for ferrocytochrome c549 (Candida krusei cytochrome c); Erythrobacter longus [Fukumori 1987]
- 0.0055 mM for ferrocytochrome c (horse heart cytochrome c); Bacillus subtilis [De Vrij 1987]
- 0.0058 mM for ferrocytochrome c (enzyme from normal liver, high-affinity Km); Ovis aries [Alleyne 1999]
- 0.006-0.077 mM for ferrocytochrome c (dependency on pH, phosphate and K+ concentration); Bos taurus [Nicholls 1974]
- 0.0065 mM for ferrocytochrome c549; Erythrobacter longus [Fukumori 1987]
- 0.0067 mM for ferrocytochrome c; Bacillus sp. PS3 [Fee 1986]
- 0.0067 mM for ferrocytochrome c (Saccharomyces cerevisiae cytochrome c); Thermus thermophilus [Fee 1986]
- 0.0067 mM for ferrocytochrome c (enzyme from normal liver, low-affinity Km); Ovis aries [Alleyne 1999]
- 0.008 mM for ferrocytochrome c (low affinity Km, liver enzyme at 27 mM ionic strength); Bos taurus [Sinjorgo 1987a]
- 0.008 mM for ferrocytochrome c550; Erythrobacter longus [Fukumori 1987]
- 0.0081 mM for ferrocytochrome c (horse cytochrome c); Nitrosomonas europaea [Yamazaki 1985]
- 0.0087 mM for ferrocytochrome c (Candida krusei cytochrome c); Pseudomonas sp. [Fukumori 1985]
- 0.009 mM for ferrocytochrome c (reduced horse heart cytochrome); Methylobacillus flagellatus KT [Strom 2004]
- 0.0093 mM for ferrocytochrome c552 (at pH 3.5); Acidithiobacillus ferrooxidans [Kai 1989]
- 0.01 mM for ferrocytochrome c (yeast cytochrome c, approx. value); Cereibacter sphaeroides [Ludwig 1987]
- 0.01-0.015 mM for ferrocytochrome c; Rattus norvegicus [Höchli 1978]
- 0.011 mM for ferrocytochrome c; Starkeya novella, Bacillus sp. PS3 [Ludwig 1987, Sone 1982, Yamanaka 1980]
- 0.011 mM for ferrocytochrome c (horse cytochrome c); Nitrosomonas europaea [Numata 1989]
- 0.011 mM for ferrocytochrome c (horse heart cytochrome c); Erythrobacter longus [Fukumori 1987]
- 0.011 mM for ferrocytochrome c (low affinity Km, muscle enzyme at 27 mM ionic strength); Bos taurus [Sinjorgo 1987a]
- 0.011 mM for ferrocytochrome c552 (cytochrome c552 from Thermus thermophilus); Bacillus sp. PS3 [Ludwig 1987]
- 0.011 mM for ferrocytochrome c552 (from Thermus thermophilus, bacterial enzyme); Bacteria [Ludwig 1987]
- 0.012 mM for ferrocytochrome c (enzyme from normal brain, low-affinity Km); Ovis aries [Alleyne 1999]
- 0.012 mM for ferrocytochrome c (enzyme from swayback-diseased liver, high-affinity Km); Ovis aries [Alleyne 1999]
- 0.012 mM for ferrocytochrome c (horse cytochrome c, absence of cardiolipin); Nitrosomonas europaea [Numata 1989]
- 0.012 mM for ferrocytochrome c (horse heart cytochrome c); Magnetospirillum magnetotacticum [Tamegai 1994]
- 0.012 mM for ferrocytochrome c (low affinity Km, kidney enzyme at 27 mM ionic strength); Bos taurus [Sinjorgo 1987a]
- 0.013 mM for ferrocytochrome c (Thermus thermophilus cytochrome c); Thermus thermophilus [Hon-nami 1984]
- 0.015 mM for ferrocytochrome c (horse heart cytochrome c); Thermus thermophilus [Fee 1986]
- 0.015 mM for ferrocytochrome c (low affinity Km, heart enzyme at 27 mM ionic strength); Bos taurus [Sinjorgo 1987a]
- 0.015 mM for ferrocytochrome c (yeast cytochrome c, in the presence of 100 mM KCl); Bacillus subtilis [De Vrij 1987]
- 0.0153 mM for ferrocytochrome c (horse heart cytochrome c, 100 mM ionic strength); Saccharomyces cerevisiae [Geier 1995]
- 0.016 mM for ferrocytochrome c (Candida krusei cytochrome c); Nitrosomonas europaea [Yamazaki 1985]
- 0.016 mM for ferrocytochrome c (horse heart cytochrome c, in the presence of 50 mM KCl); Bacillus subtilis [De Vrij 1987]
- 0.016 mM for ferrocytochrome c552; Nitrosomonas europaea [Numata 1989]
- 0.017 mM for ferrocytochrome c (kidney enzyme, 226 mM ionic strength); Bos taurus [Sinjorgo 1987a]
- 0.018 mM for ferrocytochrome c552; Thermus thermophilus [Hon-nami 1980]
- 0.019 mM for ferrocytochrome c (Candida krusei cytochrome c); Thermus thermophilus [Fee 1986]
- 0.019 mM for ferrocytochrome c (oxidation of horse cytochrome c); Rhodopseudomonas palustris [King 1976]
- 0.022 mM for ferrocytochrome c (liver enzyme, 226 mM ionic strength); Bos taurus [Sinjorgo 1987a]
- 0.023 mM for ferrocytochrome c (heart enzyme, 226 mM ionic strength); Bos taurus [Sinjorgo 1987a]
- 0.024 mM for ferrocytochrome c (horse cytochrome c); Rhodobacter capsulatus [Ludwig 1987]
- 0.024 mM for ferrocytochrome c550; Nitrobacter winogradskyi [Yamanaka 1988]
- 0.025 mM for ferrocytochrome c (adult heart enzyme); Rattus norvegicus [Schagger 1995]
- 0.025 mM for ferrocytochrome c (muscle enzyme, 226 mM ionic strength); Bos taurus [Sinjorgo 1987a]
- 0.026 mM for ferrocytochrome c (oxidation of bovine or yeast cytochrome c); Rhodopseudomonas palustris [King 1976]
- 0.027 mM for ferrocytochrome c (Candida krusei cytochrome c); Nitrobacter winogradskyi [Yamanaka 1981]
- 0.029 mM for ferrocytochrome c (Saccharomyces oviformis cytochrome c); Nitrobacter winogradskyi [Yamanaka 1981]
- 0.031 mM for ferrocytochrome c (Nitrosomonas europaea cytochrome c); Nitrosomonas europaea [Yamazaki 1985]
- 0.032-0.044 mM for ferrocytochrome c; Bos taurus [Lee 1995]
- 0.0355 mM for ferrocytochrome c (28°C, pH not specified in the publication); Aedes aegypti [Gaviraghi 2019]
- 0.037 mM for ferrocytochrome c (following sham exposure); Mus musculus [Iheagwara 2007]
- 0.038 mM for ferrocytochrome c (fetal heart enzyme); Rattus norvegicus [Schagger 1995]
- 0.0407 mM for ferrocytochrome c (28°C, presence of 3 mM ADP, pH not specified in the publication); Aedes aegypti [Gaviraghi 2019]
- 0.041 mM for ferrocytochrome c (following CO exposure); Mus musculus [Iheagwara 2007]
- 0.041 mM for ferrocytochrome c (horse cytochrome c); Thermus thermophilus [Hon-nami 1984]
- 0.05 mM for ferrocytochrome c (horse and native cytochrome c); Pseudomonas sp. [Fukumori 1985]
- 0.053 mM for ferrocytochrome c (tuna cytochrome c); Nitrobacter winogradskyi [Yamanaka 1981]
- 0.055 mM for ferrocytochrome c (enzyme from normal brain, high-affinity Km); Ovis aries [Alleyne 1999]
- 0.06 mM for ferrocytochrome c; Saccharomyces cerevisiae, Carcharhinus limbatus, Carcharhinus acronotus [Mason 1973, Holm 1996]
- 0.067 mM for ferrocytochrome c (Saccharomyces cerevisiae cytochrome c); Bacillus sp. PS3 [Sone 1982]
- 0.067 mM for ferrocytochrome c551 (cytochrome c551 from thermophilic bacterium PS3); Bacillus sp. PS3 [Ludwig 1987]
- 0.067 mM for ferrocytochrome c551 (from thermophilic bacterium PS3, bacterial enzyme); Bacteria [Ludwig 1987]
- 0.074 mM for ferrocytochrome c (Candida krusei cytochrome c); Thermus thermophilus [Hon-nami 1984]
- 0.09 mM for o-Dianisidine (at 1 mM H2O2); Bos taurus [Vygodina 2007]
- 0.11 mM for ferrocytochrome c (horse cytochrome c); Nitrobacter winogradskyi [Yamanaka 1988, Yamanaka 1981]
- 0.12 mM for ferrocytochrome c (cow cytochrome c); Nitrobacter winogradskyi [Yamanaka 1981]
- 0.13 mM for ferrocytochrome c (from horse heart, bacterial enzyme); Bacteria [Ludwig 1987]
- 0.13 mM for ferrocytochrome c (horse heart cytochrome c); Bacillus sp. PS3 [Ludwig 1987]
- 0.13 mM for ferrocytochrome c (horse heart cytochrome c, low-affinity Km, 30 mM ionic strength); Saccharomyces cerevisiae [Geier 1995]
- 0.13 mM for ferrocytochrome c (hose cytochrome c); Bacillus sp. PS3 [Sone 1982]
- 0.23 mM for reduced ascorbate-N,N,N',N'-tetramethyl-1,4-phenylenediamine; Thermus thermophilus [Fee 1986]
- 0.27 mM for reduced ascorbate-N,N,N',N'-tetramethyl-1,4-phenylenediamine; Bacillus sp. PS3 [Fee 1986]
- 0.86 mM for N,N,N',N'-tetramethyl-p-phenylenediamine; Methylobacillus flagellatus KT [Strom 2004]
- 2 mM for reduced ascorbate-N,N,N',N'-tetramethyl-4-phenylenediamine; Bacillus subtilis [Henning 1995]

kcat:
- above 20 mM phosphate: rapid decrease of kcat with Candida krusei, tuna, Thiobacillus novellus, and horse cytochrome c; Starkeya novella [Yamanaka 1980]
- highest turnover number at 55 mM ionic strength: D214N, D195N and E148Q, highest turnover number at 45 mM ionic strength: E157Q, comparison of high and low affinity turnover numbers at low ionic strength with Rhodobacter spaeroides and horse cytochrome c of wild-type and various mutants; Cereibacter sphaeroides [Zhen 1999]
- kcat increases with decreasing pH; eukaryota [Malmström 1990a]
- 0.57 s-1 for ferrocytochrome c (horse cytochrome c); Nitrosomonas europaea [Yamazaki 1985]
- 1 s-1 for ferrocytochrome c (at 7°C, in presence of 56% ethylene glycol); Bos taurus [Kornblatt 2003]
- 1.3 s-1 for ferrocytochrome c550; Erythrobacter longus [Fukumori 1987]
- 1.6 s-1 for ferrocytochrome c (Candida krusei cytochrome c); Nitrosomonas europaea [Yamazaki 1985]
- 1.8 s-1 for ferrocytochrome c (Nitrosomonaseuropaea cytochrome c); Nitrosomonas europaea [Yamazaki 1985]
- 100 s-1 for ferrocytochrome c (Rhodobacter sphaeroides cytochrome c, E157Q and E254A mutant enzyme); Cereibacter sphaeroides [Zhen 1999]
- 1000 s-1 for ferrocytochrome c; Triticum aestivum [Peiffer 1990]
- 11-30 s-1 for ferrocytochrome c (oxidation of horse heart cytochrome c); Squalus acanthias [Wilson 1980]
- 1100 s-1 for ferrocytochrome c (horse cytochrome c, E148Q mutant enzyme); Cereibacter sphaeroides [Zhen 1999]
- 1100 s-1 for ferrocytochrome c (recombinant D407A mutant enzyme); Cereibacter sphaeroides [Qian 1997]
- 111 s-1 for ferrocytochrome c (Crithidia fasciculata cytochrome c, very low turnover numbers with human, yeast, rat, horse, and bovine cytochrome c); Crithidia fasciculata [Speijer 1996]
- 12 s-1 for ferrocytochrome c (at 7°C in absence of ethylene glycol); Bos taurus [Kornblatt 2003]
- 120 s-1 for ferrocytochrome c (fetal heart enzyme); Rattus norvegicus [Schagger 1995]
- 1200 s-1 for ferrocytochrome c (horse cytochrome c, D195Q mutant enzyme); Cereibacter sphaeroides [Zhen 1999]
- 1200 s-1 for ferrocytochrome c (reconstituted wild-type enzyme); Cereibacter sphaeroides [Qian 1997]
- 13.3-16 s-1 for ferrocytochrome c (enzyme reconstituted into asolectin liposomes); Bacillus subtilis [De Vrij 1987]
- 1300 s-1 for ferrocytochrome c (horse cytochrome c, D151N/E152Q mutant enzyme); Cereibacter sphaeroides [Zhen 1999]
- 1300 s-1 for ferrocytochrome c (wild-type enzyme); Cereibacter sphaeroides [Qian 1997]
- 133 s-1 for ferrocytochrome c; Rattus norvegicus [Höchli 1978]
- 14 s-1 for ferrocytochrome c (Candida krusei cytochrome c, in the presence of cardiolipin); Nitrosomonas europaea [Yamazaki 1985]
- 140 s-1 for reduced cytochrome c551 (mutant enzyme D99N, at 40°C, 200 mM KCl, 1 mM MgSO4, 1 mM sodium phosphate buffer, pH 6.8); Geobacillus thermodenitrificans [Kabashima 2010]
- 1400 s-1 for ferrocytochrome c (recombinant D407N mutant enzyme); Cereibacter sphaeroides [Qian 1997]
- 15.3 s-1 for diaminodurene (ascorbate/diaminodurene assay system); Micrococcus luteus [Artzabatov 1987]
- 1500 s-1 for ferrocytochrome c (horse heart cytochrome c); Saccharomyces cerevisiae [Geier 1995]
- 158 s-1 for ferrocytochrome c (horse cytochrome c); Dictyostelium discoideum [Bisson 1985]
- 160 s-1 for ferrocytochrome c (Saccharomyces oviformis cytochrome c); Nitrobacter winogradskyi [Yamanaka 1981]
- 1600 s-1 for ferrocytochrome c (horse cytochrome c, D188N/E189Q mutant enzyme); Cereibacter sphaeroides [Zhen 1999]
- 1700 s-1 for ferrocytochrome c (horse cytochrome c, wild-type enzyme); Cereibacter sphaeroides [Zhen 1999]
- 180 s-1 for ferrocytochrome c (Rhodobacter sphaeroides cytochrome c, D214N mutant enzyme); Cereibacter sphaeroides [Zhen 1999]
- 180 s-1 for N,N,N',N'-tetramethyl-4-phenylendiamine; Pseudomonas stutzeri [Urbani 2001]
- 187 s-1 for ferrocytochrome c (horse heart cytochrome c); Magnetospirillum magnetotacticum [Tamegai 1994]
- 199 s-1 for reduced cytochrome c551 (mutant enzyme E66Q, at 40°C, 200 mM KCl, 1 mM MgSO4, 1 mM sodium phosphate buffer, pH 6.8); Geobacillus thermodenitrificans [Kabashima 2010]
- 2.08-2.58 s-1 for ferrocytochrome c; Bacillus subtilis [De Vrij 1987]
- 20 s-1 for ferrocytochrome c (R54M mutant enzyme); Paracoccus denitrificans [Jasaitis 2001]
- 20 s-1 for ferrocytochrome c (Rhodobacter sphaeroides cytochrome c, W143F mutant enzyme); Cereibacter sphaeroides [Zhen 1999]
- 20 s-1 for ferrocytochrome c (Thiobacillus novellus cytochrome c, 12.5 mM phosphate at pH 5.5 and 20°C); Starkeya novella [Yamanaka 1980]
- 20 s-1 for ferrocytochrome c (horse cytochrome c, W143A mutant enzyme); Cereibacter sphaeroides [Zhen 1999]
- 200 s-1 for ferrocytochrome c (adult heart enzyme); Rattus norvegicus [Schagger 1995]
- 200 s-1 for reduced cytochrome c551 (mutant enzyme D49N, at 40°C, 200 mM KCl, 1 mM MgSO4, 1 mM sodium phosphate buffer, pH 6.8); Geobacillus thermodenitrificans [Kabashima 2010]
- 2000 s-1 for ferrocytochrome c (recombinant enzyme); Cereibacter sphaeroides [Zhen 1998]
- 220 s-1 for ferrocytochrome c (Rhodobacter sphaeroides cytochrome c, D151N/E152Q mutant enzyme); Cereibacter sphaeroides [Zhen 1999]
- 220 s-1 for N,N,N',N'-tetramethyl-4-phenylendiamine; Bacillus subtilis [Henning 1995]
- 230 s-1 for ferrocytochrome c (Rhodobacter sphaeroides cytochrome c, E148Q mutant enzyme); Cereibacter sphaeroides [Zhen 1999]
- 24 s-1 for ferrocytochrome c (Candida krusei cytochrome c); Erythrobacter longus [Fukumori 1987]
- 24.3 s-1 for phenazine methosulfate (ascorbate/phenazine methosulfate assay system); Micrococcus luteus [Artzabatov 1987]
- 252 s-1 for ferrocytochrome c553; Helicobacter pylori [Tsukita 1999]
- 260 s-1 for ferrocytochrome c (Rhodobacter sphaeroides cytochrome c, D188N/E189Q mutant enzyme); Cereibacter sphaeroides [Zhen 1999]
- 260 s-1 for ferrocytochrome c (tuna cytochrome c); Nitrobacter winogradskyi [Yamanaka 1981]
- 270 s-1 for ferrocytochrome c (Rhodobacter sphaeroides cytochrome c, wild-type enzyme); Cereibacter sphaeroides [Zhen 1999]
- 290 s-1 for ferrocytochrome c (Candida krusei cytochrome c); Nitrobacter winogradskyi [Yamanaka 1981]
- 290 s-1 for ferrocytochrome c (wild-type enzyme, horse cytochrome c, 155 mM ionic strength); Cereibacter sphaeroides [Zhen 1999]
- 290 s-1 for reduced cytochrome c551 (mutant enzyme E68Q, at 40°C, 200 mM KCl, 1 mM MgSO4, 1 mM sodium phosphate buffer, pH 6.8); Geobacillus thermodenitrificans [Kabashima 2010]
- 295 s-1 for reduced cytochrome c551 (wild type enzyme, at 40°C, 200 mM KCl, 1 mM MgSO4, 1 mM sodium phosphate buffer, pH 6.8); Geobacillus thermodenitrificans [Kabashima 2010]
- 297 s-1 for reduced cytochrome c551 (mutant enzyme E139Q, at 40°C, 200 mM KCl, 1 mM MgSO4, 1 mM sodium phosphate buffer, pH 6.8); Geobacillus thermodenitrificans [Kabashima 2010]
- 3.88 s-1 for ferrocytochrome c (horse cytochrome c); Thermus thermophilus [Hon-nami 1984]
- 3.93 s-1 for N,N,N',N'-tetramethyl-4-phenylendiamine (ascorbate/N,N,N',N'-tetramethyl-p-phenylendiamine assay system); Micrococcus luteus [Artzabatov 1987]
- 30 s-1 for ferrocytochrome c (high-affinity reaction); Homo sapiens [Sinjorgo 1987b]
- 30 s-1 for reduced cytochrome c551 (mutant enzyme E116Q, at 40°C, 200 mM KCl, 1 mM MgSO4, 1 mM sodium phosphate buffer, pH 6.8); Geobacillus thermodenitrificans [Kabashima 2010]
- 30-600 s-1 for ferrocytochrome c; Bacteria, eukaryota [Chan 1990]
- 300 s-1 for ferrocytochrome c; Dictyostelium discoideum [Bisson 1985]
- 300 s-1 for ferrocytochrome c (horse heart cytochrome c); Cereibacter sphaeroides [Azzi 1986, Gennis 1982]
- 317 s-1 for reduced cytochrome c551 (mutant enzyme E64Q, at 40°C, 200 mM KCl, 1 mM MgSO4, 1 mM sodium phosphate buffer, pH 6.8); Geobacillus thermodenitrificans [Kabashima 2010]
- 32 s-1 for ferrocytochrome c (horse cytochrome c); Nitrosomonas europaea [Numata 1989]
- 32 s-1 for ferrocytochrome c (horse cytochrome c, in the presence of cardiolipin); Nitrosomonas europaea [Yamazaki 1985]
- 325 s-1 for reduced cytochrome c551 (mutant enzyme E84Q, at 40°C, 200 mM KCl, 1 mM MgSO4, 1 mM sodium phosphate buffer, pH 6.8); Geobacillus thermodenitrificans [Kabashima 2010]
- 336 s-1 for ferrocytochrome c (horse cytochrome c, in the presence of cardiolipin); Nitrosomonas europaea [Numata 1989]
- 350 s-1 for ferrocytochrome c (muscle enzyme); Carcharhinus limbatus [Holm 1996]
- 36 s-1 for ferrocytochrome c (oxidation of horse heart cytochrome c); Sphyrna lewini [Wilson 1980]
- 360 s-1 for ferrocytochrome c (muscle enzyme); Carcharhinus acronotus [Holm 1996]
- 37.4 s-1 for ferrocytochrome c550 (Magnetospirillum magnetotacticum cytochrome c550); Magnetospirillum magnetotacticum [Tamegai 1994]
- 380 s-1 for ferrocytochrome c (heart enzyme); Rhizoprionodon terraenovae [Holm 1996]
- 4 s-1 for ferrocytochrome c552; Nitrosomonas europaea [Numata 1989]
- 4-5 s-1 for ferrocytochrome c (Saccharomyces cerevisiae cytochrome c, in the presence of 0.05% laurylmaltoside); Bacillus subtilis [De Vrij 1983]
- 40 s-1 for ferrocytochrome c; Starkeya novella [Ludwig 1980]
- 40 s-1 for ferrocytochrome c (horse cytochrome c, W143F mutant enzyme); Cereibacter sphaeroides [Zhen 1999]
- 400 s-1 for ferrocytochrome c (horse cytochrome c, D214N and D229N mutant enzyme); Cereibacter sphaeroides [Zhen 1999]
- 400-500 s-1 for ferrocytochrome c; Bos taurus [Ludwig 1980]
- 410 s-1 for ferrocytochrome c (muscle enzyme); Rhizoprionodon terraenovae [Holm 1996]
- 45.8 s-1 for ferrocytochrome c (Candida krusei cytochrome c, 30 mM phosphate at pH 5.5 and 20°C); Starkeya novella [Yamanaka 1980]
- 5-7 s-1 for ferrocytochrome c (Saccharomyces cerevisiae cytochrome c, in the presence of asolectin); Bacillus subtilis [De Vrij 1983]
- 50 s-1 for ferrocytochrome c (Rhodobacter sphaeroides cytochrome c, D229N mutant enzyme); Cereibacter sphaeroides [Zhen 1999]
- 50-100 s-1 for cytochrome c (soluble enzyme, higher values for particulate enzyme); eukaryota [Brunori 1987b]
- 50-100 s-1 for ferrocytochrome c (soluble enzyme, higher values for particulate enzyme); Bacteria, Bos taurus [Brunori 1987b]
- 500 s-1 for ferrocytochrome c (enzyme from kidney, photometric assay); Sus scrofa [Kadenbach 1986]
- 520 s-1 for ferrocytochrome c (enzyme from diaphragm, photometric assay); Sus scrofa [Kadenbach 1986]
- 53 s-1 for ferrocytochrome c (Thermus thermophilus cytochrome c); Thermus thermophilus [Hon-nami 1984]
- 535 s-1 for ferrocytochrome c (purified COV); Cereibacter sphaeroides [Cvetkov 2007]
- 54 s-1 for ferrocytochrome c (Rhodobacter sphaeroides cytochrome c, D195Q mutant enzyme); Cereibacter sphaeroides [Zhen 1999]
- 540 s-1 for ferrocytochrome c (enzyme from liver, photometric assay); Sus scrofa [Kadenbach 1986]
- 550 s-1 for ferrocytochrome c (enzyme from heart, photometric assay); Sus scrofa [Kadenbach 1986]
- 550 s-1 for ferrocytochrome c (reconstituted recombinant D407C mutant enzyme); Cereibacter sphaeroides [Qian 1997]
- 590 s-1 for ferrocytochrome c (wild-type enzyme, horse cytochrome c, 5 mM ionic strength); Cereibacter sphaeroides [Zhen 1999]
- 6 s-1 for ferrocytochrome c (Rhodobacter sphaeroides cytochrome c, W143A mutant enzyme); Cereibacter sphaeroides [Zhen 1999]
- 60 s-1 for N,N,N',N'-tetramethyl-4-phenylendiamine (ascorbate/N,N,N',N'-tetramethyl-p-phenylendiamine assay system); Thermus thermophilus [Ludwig 1980]
- 600 s-1 for ferrocytochrome c (horse cytochrome c, E157Q and E254Amutant enzyme); Cereibacter sphaeroides [Zhen 1999]
- 650 s-1 for ferrocytochrome c (recombinant D407C mutant enzyme); Cereibacter sphaeroides [Qian 1997]
- 66 s-1 for ferrocytochrome c (horse heart cytochrome c); Erythrobacter longus [Fukumori 1987]
- 7.5 s-1 for N,N,N',N'-tetramethyl-4-phenylendiamine; Thermus thermophilus [Fee 1980]
- 700 s-1 for ferrocytochrome c (reconstituted recombinant D407A mutant enzyme); Cereibacter sphaeroides [Qian 1997]
- 700 s-1 for ferrocytochrome c (reconstituted recombinant D407N mutant enzyme); Cereibacter sphaeroides [Qian 1997]
- 708 s-1 for ferrocytochrome c (unpurified COV); Cereibacter sphaeroides [Cvetkov 2007]
- 8 s-1 for ferrocytochrome c549; Erythrobacter longus [Fukumori 1987]
- 8-12 s-1 for ferrocytochrome c (in the presence of 0.1% dodecyl-beta-D-maltoside); Bacillus subtilis [De Vrij 1986]
- 8.33 s-1 for ferrocytochrome c (Candida krusei cytochrome c); Thermus thermophilus [Hon-nami 1984]
- 80 s-1 for ferrocytochrome c (horse cytochrome c); Nitrobacter winogradskyi [Yamanaka 1981]
- 80 s-1 for ferrocytochrome c (low-affinity reaction); Homo sapiens [Sinjorgo 1987b]
- 9.38 s-1 for ferrocytochrome c (horse heart cytochrome c); Micrococcus luteus [Heinz 1994]
- 9.78 s-1 for ferrocytochrome c552; Thermus thermophilus [Hon-nami 1980]
- 90 s-1 for ferrocytochrome c (cow cytochrome c); Nitrobacter winogradskyi [Yamanaka 1981]
- 90 s-1 for ferrocytochrome c (horse-heart cytochrome c); Paracoccus denitrificans [Ludwig 1980]
- 91 s-1 for ferrocytochrome c; Pseudomonas sp. [Fukumori 1985]
- 980 s-1 for ferrocytochrome c (wild-type, D188N/E189Q and D151N/E152Q mutant enzyme, horse cytochrome c, 75 mM ionic strength); Cereibacter sphaeroides [Zhen 1999]

Enzyme: EC 7.1.1.9: cytochrome-c oxidase.

References:
[Chan 1990] Chan, S.I.; Li, P.M. Cytochrome c oxidase: understanding natures design of a proton pump (1990), Biochemistry, 29, 1-12.
[Ludwig 1987] Ludwig, B. Cytochrome c oxidase in prokaryotes (1987), FEMS Microbiol. Rev., 46, 41-56.
[Ludwig 1980] Ludwig, B. Heme aa3-type cytochrome c oxidases from bacteria (1980), Biochim. Biophys. Acta, 594, 177-189.
[Nicholls 1974] Nicholls, P.; Chance, B. Cytochrome c oxidase (1974), Mol. Mech. Oxygen Activ. (Hayaishi, O., ed.) Academic Press, New York, , 479-534.
[Peiffer 1990] Peiffer, W.E.; Ingle, R.T.; Ferguson-Miller, S. Structurally unique plant cytochrome c oxidase isolated from wheat germ, a rich source of plant mitochondrial enzymes (1990), Biochemistry, 29, 8696-8701.
[Malmström 1990a] Malmström, B.G. Cytochrome oxidase: some unsolved problems and controversial issues (1990), Arch. Biochem. Biophys., 280, 233-241.
[Kai 1989] Kai, M.; Yano, T.; Fukumori, Y.; Yamanaka, T. Cytochrome oxidase of an acidophilic iron-oxidizing bacterium, Thiobacillus ferrooxidans, functions at pH 3.5 (1989), Biochem. Biophys. Res. Commun., 160, 839-843.
[Yamanaka 1988] Yamanaka, T.; Fukumori, Y. The nitrite oxidizing system of Nitrobacter winogradskyi (1988), FEMS Microbiol. Rev., 54, 259-270.
[Numata 1989] Numata, M.; Yamazaki, T.; Fukumori, Y.; Yamanaka, T. Some properties of Nitrosomonas europaea cytochrome c oxidase (aa3-type) which lacks CuA (1989), J. Biochem., 105, 245-248.
[Fee 1986] Fee, J.A.; Kuila, D.; Mather, M.W.; Yoshida, T. Respiratory proteins from extremely thermophilic, aerobic bacteria (1986), Biochim. Biophys. Acta, 853, 153-185.
[Fukumori 1987] Fukumori, Y.; Watanabe, K.; Yamanaka, T. Cytochrome aa3 from the aerobic photoheterotroph Erythrobacter longus: purification, and enzymatic and molecular features (1987), J. Biochem., 102, 777-784.
[Brunori 1987b] Brunori, M.; Antonini, G.; Malatesta, F.; Sarti, P.; Wilson, M.T. Structure and function of cytochrome oxidase: a second look (1987), Adv. Inorg. Biochem., 7, 93-154.
[Artzabatov 1987] Artzabatov, V.; Muller, M.; Azzi, A. Isolation and partial characterization of the cytochrome c oxidase of Micrococcus luteus (lysodeikticus) (1987), Arch. Biochem. Biophys., 257, 476-480.
[Sinjorgo 1987a] Sinjorgo, K.M.C.; Durak, I.; Dekker, H.L.; Edel, C.M.; Hakvoort, T.B.M.; van Gelder, B.F.; Muijsers, A.O. Bovine cytochrome c oxidases, purified from heart, skeletal muscle, liver and kidney, differ in the small subunits but show the same reaction kinetics with cytochrome c (1987), Biochim. Biophys. Acta, 893, 251-258.
[De Vrij 1987] De Vrij, W.; Konings, W.N. Kinetic characterization of cytochrome c oxidase from Bacillus subtilis (1987), Eur. J. Biochem., 166, 581-587.
[Sinjorgo 1987b] Sinjorgo, K.M.C.; Hakvoort, T.B.M.; Durak, I.; Draijer, J.W.; Post, J.K.P.; Muijsers, A.O. Human cytochrome c oxidase isoenzymes from heart and skeletal muscle: purification and properties (1987), Biochim. Biophys. Acta, 850, 144-150.
[De Vrij 1986] De Vrij, W.; Poolman, B.; Konings, W.N.; Azzi, A. Purification, enzymatic properties, and reconstitution of cytochrome-c oxidase from Bacillus subtilis (1986), Methods Enzymol., 126, 159-173.
[Azzi 1986] Azzi, A.; Gennis, R.B. Purification of the aa3-type cytochrome-c oxidase from Rhodopseudomonas sphaeroides (1986), Methods Enzymol., 126, 138-145.
[Kadenbach 1986] Kadenbach, B.; Stroh, A.; Ungibauer, M.; Kuhn-Nentwig, L.; Buge, U.; Jarausch, J. Isozymes of cytochrome-c oxidase: characterization and isolation from different tissues (1986), Methods Enzymol., 126, 32-45.
[Yamazaki 1985] Yamazaki, T.; Fukumori, Y.; Yamanaka, T. Cytochrome a1 of Nitrosomonas europaea resemble aa3-type cytochrome c oxidase in many respects (1985), Biochim. Biophys. Acta, 810, 174-183.
[Bisson 1985] Bisson, R.; Schiavo, G.; Papini, E. Cytochrome c oxidase from the slime mold Dictyostelium discoideum: purification and characterization (1985), Biochemistry, 24, 7845-7852.
[Fukumori 1985] Fukumori, Y.; Nakayama, K.; Yamanaka, T. Cytochrome c oxidase of Pseudomonas AM 1: purification, and molecular and enzymatic properties (1985), J. Biochem., 98, 493-499.
[Hon-nami 1984] Hon-nami, K.; Oshima, T. Purification and characterization of cytochrome c oxidase from Thermus thermophilus HB8 (1984), Biochemistry, 23, 454-460.
[De Vrij 1983] De Vrij, W.; Azzi, A.; Konings, W.N. Structural and functional properties of cytochrome c oxidase from Bacillus subtilis W23 (1983), Eur. J. Biochem., 131, 97-103.
[Sone 1982] Sone, N.; Yanagita, Y. A cytochrome aa3-type terminal oxidase of a thermophilic bacterium. Purification, properties and proton pumping (1982), Biochim. Biophys. Acta, 682, 216-226.
[Gennis 1982] Gennis, R.B.; Casey, R.P.; Azzi, A.; Ludwig, B. Purification and characterization of the cytochrome c oxidase from Rhodopseudomonas sphaeroides (1982), Eur. J. Biochem., 125, 189-195.
[Yamanaka 1981] Yamanaka, T.; Kamita, Y.; Fukumori, Y. Molecular and enzymatic properties of cytochrome aa3-type terminal oxidase derived from Nitrobacter agilis (1981), J. Biochem., 89, 265-273.
[Yamanaka 1980] Yamanaka, T.; Fujii, K. Cytochrome a-type terminal oxidase derived from Thiobacillus novellus. Molecular and enzymatic properties (1980), Biochim. Biophys. Acta, 591, 53-62.
[Wilson 1980] Wilson, M.T.; Lalla-Maharajh, W.; Darley-Usmar, V.; Bonaventura, J.; Bonaventura, C.; Brunori, M. Structural and functional properties of cytochrome c oxidases isolated from sharks (1980), J. Biol. Chem., 255, 2722-2728.
[Fee 1980] Fee, J.A.; Choc, M.G.; Findling, K.L.; Lorence, R.; Yoshida, T. Properties of a copper-containing cytochrome c1aa3 complex: a terminal oxidase of the extreme thermophile Thermus thermophilus HB8 (1980), Proc. Natl. Acad. Sci. USA, 77, 147-151.
[Hon-nami 1980] Hon-nami, K.; Oshima, T. Cytochrome oxidase from an extreme thermophile. Thermus thermophilus HB8 (1980), Biochem. Biophys. Res. Commun., 92, 1023-1029.
[Höchli 1978] Höchli, L.; Hackenbrock, C.R. Cytochrome c oxidase from rat liver mitochondria: purification and characterization (1978), Biochemistry, 17, 3712-3719.
[King 1976] King, M.T.; Drews, G. Isolation and partial characterization of the cytochrome oxidase from Rhodopseudomonas palustris (1976), Eur. J. Biochem., 68, 5-12.
[Mason 1973] Mason, T.L.; Poyton, R.O.; Wharton, D.C.; Schatz, G. Cytochrome c oxidase from bakers yeast. I. Isolation and properties (1973), J. Biol. Chem., 248, 1346-1354.
[Heinz 1994] Heinz, G.; Dose, K.; Nawroth, T. Purification of a cytochrome aa3 terminal oxidase from protoplast membrane vesicles of Micrococcus luteus (1994), FEMS Microbiol. Lett., 124, 173-178.
[Henning 1995] Henning, W.; Vo, L.; Albanese, J.; Hill, B.C. High-yield purification of cytochrome aa3 and cytochrome caa3 oxidases from Bacillus subtilis plasma membranes (1995), Biochem. J., 309, 279-283.
[Tamegai 1994] Tamegai, H.; Fukumori, Y. Purification, and some molecular and enzymic features of a novel ccb-type cytochrome c oxidase from a microaerobic denitrifier, Magnetospirillum magnetotacticum (1994), FEBS Lett., 347, 22-26.
[Geier 1995] Geier, B.M.; Schagger, H.; Ortwein, C.; Link, T.A.; Hagen, W.R.; Brandt, U.; Von Jagow, G. Kinetic properties and ligand binding of the eleven-subunit cytochrome-c oxidase from Saccharomyces cerevisiae isolated with a novel large-scale purification method (1995), Eur. J. Biochem., 227, 296-302.
[Schagger 1995] Schagger, H.; Noack, H.; Halangk, W.; Brandt, U.; von Jagow, G. Cytochrome-c oxidase in developing rat heart. Enzymic properties and amino-terminal sequences suggest identity of the fetal heart and the adult liver isoform (1995), Eur. J. Biochem., 230, 235-241.
[Lee 1995] Lee, J.Y.; Lee, S.J. Enzymic properties of cytochrome oxidase from bovine heart and rat tissues (1995), J. Biochem. Mol. Biol., 28, 254-260.
[Speijer 1996] Speijer, D.; Muijsers, A.O.; Dekker, H.; de Haan, A.; Breek, C.K.; Albracht, S.P.; Benne, R. Purification and characterization of cytochrome c oxidase from the insect trypanosomatid Crithidia fasciculata (1996), Mol. Biochem. Parasitol., 79, 47-59.
[Zhen 1998] Zhen, Y.; Qian, J.; Follmann, K.; Hayward, T.; Nilsson, T.; Dahn, M.; Hilmi, Y.; Hamer, A.G.; Hosler, J.P.; Ferguson-Miller, S. Overexpression and purification of cytochrome c oxidase from Rhodobacter sphaeroides (1998), Protein Expr. Purif., 13, 326-336.
[Holm 1996] Holm, D.E.; Godette, G.; Bonaventura, C.; Bonaventura, J.; Boatright, M.D.; Pearce, L.L.; Peterson, J. A carbon monoxide irreducible form of cytochrome c oxidase and other unusual properties of the "monomeric" shark enzyme (1996), Comp. Biochem. Physiol. B, 114, 345-352.
[Qian 1997] Qian, J.; Shi, W.; Pressler, M.; Hoganson, C.; Mills, D.; Babcock, G.T.; Ferguson-Miller, S. Aspartate-407 in Rhodobacter sphaeroides cytochrome c oxidase is not required for proton pumping or manganese binding (1997), Biochemistry, 36, 2539-2543.
[Alleyne 1999] Alleyne, T.; Joseph, J.; Lalla, A.; Sampson, V.; Adogwa, A. Cytochrome-c oxidase isolated from the brain of swayback-diseased sheep displays unusual structure and uncharacteristic kinetics (1999), Mol. Chem. Neuropathol., 34, 233-247.
[Tsukita 1999] Tsukita, S.; Koyanagi, S.; Nagata, K.; Koizuka, H.; Akashi, H.; Shimoyama, T.; Tamura, T.; Sone, N. Characterization of a cb-type cytochrome c oxidase from Helicobacter pylori (1999), J. Biochem., 125, 194-201.
[Zhen 1999] Zhen, Y.; Hoganson, C.W.; Babcock, G.T.; Ferguson-Miller, S. Definition of the interaction domain for cytochrome c on cytochrome c oxidase. I. Biochemical, spectral, and kinetic characterization of surface mutants in subunit ii of Rhodobacter sphaeroides cytochrome aa(3) (1999), J. Biol. Chem., 274, 38032-38041.
[Jasaitis 2001] Jasaitis, A.; Backgren, C.; Morgan, J.E.; Puustinen, A.; Verkhovsky, M.I.; Wikstroem, M. Electron and Proton Transfer in the Arginine-54-Methionine Mutant of Cytochrome c Oxidase from Paracoccus denitrificans (2001), Biochemistry, 40, 5269-5274.
[Urbani 2001] Urbani, A.; Gemeinhardt, S.; Warne, A.; Saraste, M. Properties of the detergent solubilised cytochrome c oxidase (cytochrome cbb(3)) purified from Pseudomonas stutzeri (2001), FEBS Lett., 508, 29-35.
[Kornblatt 2003] Kornblatt, J.A.; Hill, B.C.; Marden, M.C. The influence of temperature and osmolyte on the catalytic cycle of cytochrome c oxidase (2003), Eur. J. Biochem., 270, 253-260.
[Strom 2004] Strom, E.V.; Dinarieva, T.Y.; Netrusov, A.I. The cytochrome cbo from the obligate methylotroph Methylobacillus flagellatus KT is a cytochrome c oxidase (2004), Microbiology, 73, 124-128.
[Vygodina 2007] Vygodina, T.V.; Konstantinov, A.A. Peroxidase activity of mitochondrial cytochrome c oxidase (2007), Biochemistry (Moscow), 72, 1056-1064.
[Iheagwara 2007] Iheagwara, K.N.; Thom, S.R.; Deutschman, C.S.; Levy, R.J. Myocardial cytochrome oxidase activity is decreased following carbon monoxide exposure (2007), Biochim. Biophys. Acta, 1772, 1112-1116.
[Cvetkov 2007] Cvetkov, T.L.; Prochaska, L.J. Biophysical and biochemical characterization of reconstituted and purified Rhodobacter sphaeroides cytochrome c oxidase in phospholipid vesicles sheds insight into its functional oligomeric structure (2007), Protein Expr. Purif., 56, 189-196.
[Kabashima 2010] Kabashima, Y.; Ueda, N.; Sone, N.; Sakamoto, J. Mutation analysis of the interaction of B-type cytochrome c oxidase with its natural substrate cytochrome c-551 (2010), J. Biosci. Bioeng., 109, 325-330.
[Gaviraghi 2019] Gaviraghi, A.; Correa Soares, J.; Mignaco, J.; Fontes, C.; Oliveira, M. Mitochondrial glycerol phosphate oxidation is modulated by adenylates through allosteric regulation of cytochrome c oxidase activity in mosquito flight muscle (2019), Insect Biochem. Mol. Biol., 114, 103226 .